DVL3: pathway-derived functional interactions
Reactome functional interaction network. Organism: Homo sapiens.

DVL3 acts on [activation] AMER1, PI4K2A, RAC1, RHOA.
DVL3 acts on [catalysis, same complex, same reaction, shared input] GSK3B.
DVL3 acts on [catalysis, shared input] RPS27A, UBA52, UBB, UBC.
DVL3 inhibits (-) [inhibition, same complex, same reaction, shared input] AXIN1.
DVL3 inhibits (-) and is acted on by [activation, catalysis, inhibition] CSNK1E.
DVL3 inhibits (-) and is acted on by [activation, inhibition] CSNK1D.
DVL3 is acted on by [activation, catalysis, same complex, shared input] FZD5.
DVL3 is acted on by [activation, catalysis] FZD6, FZD7, WNT5A.
DVL3 is acted on by [activation, inhibition] CSNK1A1.
DVL3 is acted on by [activation] CSNK1G1, CTHRC1, ROR2.
DVL3 is acted on by [catalysis, same complex, shared input] FZD1, FZD2, WNT1, WNT3A, WNT8A, WNT8B.
DVL3 is acted on by [catalysis] ADRM1, CSNK1G2, CSNK2A1, CSNK2A2, CSNK2B, FZD10, FZD3, FZD4, FZD8, FZD9, PSMA1, PSMA2, PSMA3, PSMA4, PSMA5, PSMA6, PSMA7, PSMB1, PSMB2, PSMB3, PSMB4, PSMB5, PSMB6, PSMB7, PSMC1, PSMC2, PSMC3, PSMC4, PSMC5, PSMC6, PSMD1, PSMD11, PSMD12, PSMD13, PSMD14, PSMD2, PSMD3, PSMD6, PSMD7, PSMD8, SEM1, WNT10A, WNT10B, WNT11, WNT16, WNT2, WNT2B, WNT3, WNT4, WNT5B, WNT6, WNT7A, WNT7B, WNT9A, WNT9B.
DVL3 is functionally linked, without direction, to [activation, inhibition, same complex, shared input] CTNNB1.
DVL3 is functionally linked, without direction, to [activation, inhibition, shared input] APC.
DVL3 is functionally linked, without direction, to [same complex, shared input] CCDC88C, CUL3, CXXC4, DAAM1, GSK3A, JUN, KLHL12, LRP6, NKD2, PIP5K1B, RBX1, TCF7L2.
DVL3 is functionally linked, without direction, to [same complex] LRP5.
DVL3 is functionally linked, without direction, to [shared input] DVL1, DVL2.